One subsystem of Bordbar2011_TissueSpecific-Adipocyte_MetabolicNetwork (BioModels MODEL1111070000), a genome-scale metabolic model of Homo sapiens: 4 reactions.

1. formaldehyde transport, peroxisomal
   Formaldehyde [cytoplasm] <=> Formaldehyde [peroxisome]

2. glycine transport, peroxisomal
   Glycine [cytoplasm] <=> Glycine [peroxisome]

3. Sarcosine transport (peroxisomal)
   Sarcosine [cytoplasm] <=> Sarcosine [peroxisome]

4. sarcosine oxidase
   H2O + O2 + Sarcosine => Formaldehyde + Glycine + Hydrogen peroxide  (peroxisome)

Subsystem: Glycine and Serine Metabolism